Pathway figure: Mitochondrial Acylome Emerges: Proteomics, Regulation by Sirtuins, Metabolic and Disease Implications
Paper: The Mitochondrial Acylome Emerges: Proteomics, Regulation by Sirtuins, Metabolic and Disease Implications. Chris Carrico, et al. Cell Metab. ;27(3):497-512. PMC5863732, Figure 3
Possible Homo sapiens genes, matched automatically to the figure's text: SIRT3, CPS1, OTC, ARG1, ASL

Caption: The urea cycle allows cellular disposal of nitrogen from mitochondrially catabolized glutamate via mitochondrial conversion to carbamoyl phosphate, citrulline shuttling to the cytosol, and loss of urea from arginine. Each enzyme in the pathway is depicted with the number of known sirtuin-regulated sites of each acyl-lysine type shown. SIRT5 desuccinylates and deglutarylates CPS1 to allow efficient clearance of mitochondrial ammonia; and SIRT3 deacetylates Ornithine Carbamoyltransfrase (OTC) to maintain its function. Furthermore, SIRT5 expression in the cytosol maintains the conversion of citrulline to argininosuccinate by demalonylating ASSY.
